Amitrole: biotransformation pathway (enviPath, EAWAG-SOIL)

The route of degradation of Amitrole under aerobic laboratory conditions was investigated in 3 studies. Two of them (Hawkins et al., 1982a and Scholz et al., 1988) had already been submitted in the original DAR. As explained under B.8.1.1.1, both studies had been accepted although they presented some deviations. An additional study (Hall, 1994), not reported in the original DAR is summarised under B.8.1.1.1.1 and considered acceptable. This study confirms the degradation pathway that had been proposed in the original DAR. Amitrole is rapidly degraded by microbial activity into CO2. Depending on the studies, mineralisation reaches 20-60% AR after 7 days (Hawkins et al., 1982a) or 44.5% AR after 91 days (Hall, 1994). Non extractable residues are also important, reaching 20-50% after 7 days (Hawkins et al., 1982a) or 40.89% AR after 91 days. No major metabolites were quantified. Degradation should proceed via 5-hydroxyaminotriazole rapidly degraded to cyanamide then urea. A secondary pathway leads to urazole. Only urazole, cyanamide, urea and aminoguanidine bicarbonate are found in trace amounts in soil. RMS noted that some unidentified radioactivity reaches levels above 10% on some occasions in the study of Hall (1994). RMS highlights that the HPLC reference standard of 1,2,4-triazole was used in the study, therefore it is not expected that this unknown radioactivity corresponds to 1,2,4-triazole. This should be confirmed by the applicant. The applicant should also clarify whether the unidentified radioactivity is formed by several compounds or not and whether each compound exceeds 5% AR or not. The applicant indicated at the end of December 2012 that this point was currently being checked.